Curated chemical-gene interactions, Comparative Toxicogenomics Database
Organism: Homo sapiens

Effects on cell and tissue processes:
- the compound promotes the reaction [Estradiol results in increased positive regulation of intracellular estrogen receptor signaling pathway], in Mammary Glands, Human, Cell Line (PMID 25449125)
- the compound results in increased positive regulation of intracellular estrogen receptor signaling pathway, in Mammary Glands, Human, Cell Line (PMID 25449125)

Compound: Sunscreening Agents (MeSH D013473)
